The PD‐1/PD‐L1 Signaling in Multiple Sclerosis and Experimental Autoimmune Encephalomyelitis: Recent Insights and Future Directions
Role of the PD‐1/PD‐L1 Signaling in Multiple Sclerosis and Experimental Autoimmune Encephalomyelitis: Recent Insights and Future Directions. Yan Mi, et al. Mol Neurobiol. 2021;58(12):6249-6271. PMC8639577, F6

PD-1/PD-L1 signaling in macrophages. PD-1-expressing macrophages exhibit an anti-inflammatory-like surface profile in tumor settings. PD-1 expression is negatively correlated to phagocytic ability of macrophages and blockade of PD-1/PD-L1 enhanced anti-tumor responses, prolonged survival through inhibiting proinflammatory to anti-inflammatory macrophages polarization. PD-L1 antibody treatment promotes cell proliferation of cultured bone marrow-derived macrophages, which is related to the activation of the AKT-mTOR pathway. Transcriptomic profiles of macrophages have been switched into inflammatory phenotypes following PD-L1 antibody treatment. Abbreviations: PD-1, programmed cell death 1; PD-L1, programmed cell death 1 ligand 1

Text mining of the figure suggests these Homo sapiens genes: CD274, PDCD1, RPL17, AKT1, AKT2, AKT3, MTOR
